Pathway: terpenoid biosynthesis
Organism: Penicillium roqueforti

Class: Secondary metabolite biosynthesis

Member: Cytochrome P450 monooxygenase adrA, gene adrA, UniProt A0A1Y0BRF2, EC 1.-.-.-
  Cofactors: heme
  Location: Membrane; Single-pass membrane protein
  Function: Cytochrome P450 monooxygenase; part of the gene cluster that mediates the biosynthesis of andrastins, meroterpenoid compounds that exhibit inhibitory activity against ras farnesyltransferase, suggesting that they could be promising leads for antitumor agents (PubMed:28529508). The first step of the pathway is the synthesis of 3,5-dimethylorsellinic acid (DMOA) by the polyketide synthase adrD via condensation of one acetyl-CoA starter unit with 3 malonyl-CoA units and 2 methylations (By similarity). DMAO is then converted to farnesyl-DMAO by the prenyltransferase adrG (By similarity). The methyltransferase adrK catalyzes the methylation of the carboxyl group of farnesyl-DMAO to farnesyl-DMAO methyl ester which is further converted to epoxyfarnesyl-DMAO methyl ester by the FAD-dependent monooxygenase adrH (By similarity). The terpene cyclase adrI then catalyzes the carbon skeletal rearrangement to generate the andrastin E, the first compound in the pathway having the andrastin scaffold, with the tetracyclic ring system (By similarity). The post-cyclization tailoring enzymes adrF, adrE, adrJ, and adrA, are involved in the conversion of andrastin E into andrastin A. The short chain dehydrogenase adrF is responsible for the oxidation of the C-3 a hydroxyl group of andrastin E to yield the corresponding ketone, andrastin D. The ketoreductase adrE stereoselectively reduces the carbonyl moiety to reverse the stereochemistry of the C-3 position to yield andrastin F. The acetyltransferase adrJ is the acetyltransferase that attaches the acetyl group to the C-3 hydroxyl group of andrastin F to yield andrastin C. Finally, the cytochrome P450 monooxygenase adrA catalyzes two sequential oxidation reactions of the C-23 methyl group, to generate the corresponding alcohol andrastin B, and aldehyde andrastin A (By similarity).
  Evidence for the pathway: experimental (PMID:28529508)
Member: Non-reducing polyketide synthase adrD, gene adrD, UniProt A0A1Y0BRF1, EC 2.3.1.-
  3 malonyl-CoA + acetyl-CoA + 2 S-adenosyl-L-methionine => 3,5-dimethylorsellinate + 2 S-adenosyl-L-homocysteine + 3 CO2 + 4 CoA [RHEA:49628]
  Function: Non-reducing polyketide synthase; part of the gene cluster that mediates the biosynthesis of andrastins, meroterpenoid compounds that exhibit inhibitory activity against ras farnesyltransferase, suggesting that they could be promising leads for antitumor agents (PubMed:28529508). The first step of the pathway is the synthesis of 3,5-dimethylorsellinic acid (DMOA) by the polyketide synthase adrD via condensation of one acetyl-CoA starter unit with 3 malonyl-CoA units and 2 methylations (By similarity). DMAO is then converted to farnesyl-DMAO by the prenyltransferase adrG (By similarity). The methyltransferase adrK catalyzes the methylation of the carboxyl group of farnesyl-DMAO to farnesyl-DMAO methyl ester which is further converted to epoxyfarnesyl-DMAO methyl ester by the FAD-dependent monooxygenase adrH (By similarity). The terpene cyclase adrI then catalyzes the carbon skeletal rearrangement to generate the andrastin E, the first compound in the pathway having the andrastin scaffold, with the tetracyclic ring system (By similarity). The post-cyclization tailoring enzymes adrF, adrE, adrJ, and adrA, are involved in the conversion of andrastin E into andrastin A. The short chain dehydrogenase adrF is responsible for the oxidation of the C-3 a hydroxyl group of andrastin E to yield the corresponding ketone, andrastin D. The ketoreductase adrE stereoselectively reduces the carbonyl moiety to reverse the stereochemistry of the C-3 position to yield andrastin F. The acetyltransferase adrJ is the acetyltransferase that attaches the acetyl group to the C-3 hydroxyl group of andrastin F to yield andrastin C. Finally, the cytochrome P450 monooxygenase adrA catalyzes two sequential oxidation reactions of the C-23 methyl group, to generate the corresponding alcohol andrastin B, and aldehyde andrastin A (By similarity).
  Evidence for the pathway: experimental (PMID:28529508)
Member: Ketoreductase adrE, gene adrE, UniProt A0A1Y0BRF3, EC 1.1.1.-
  Function: Ketoreductase; part of the gene cluster that mediates the biosynthesis of andrastins, meroterpenoid compounds that exhibit inhibitory activity against ras farnesyltransferase, suggesting that they could be promising leads for antitumor agents (PubMed:28529508). The first step of the pathway is the synthesis of 3,5-dimethylorsellinic acid (DMOA) by the polyketide synthase adrD via condensation of one acetyl-CoA starter unit with 3 malonyl-CoA units and 2 methylations (By similarity). DMAO is then converted to farnesyl-DMAO by the prenyltransferase adrG (By similarity). The methyltransferase adrK catalyzes the methylation of the carboxyl group of farnesyl-DMAO to farnesyl-DMAO methyl ester which is further converted to epoxyfarnesyl-DMAO methyl ester by the FAD-dependent monooxygenase adrH (By similarity). The terpene cyclase adrI then catalyzes the carbon skeletal rearrangement to generate the andrastin E, the first compound in the pathway having the andrastin scaffold, with the tetracyclic ring system (By similarity). The post-cyclization tailoring enzymes adrF, adrE, adrJ, and adrA, are involved in the conversion of andrastin E into andrastin A. The short chain dehydrogenase adrF is responsible for the oxidation of the C-3 a hydroxyl group of andrastin E to yield the corresponding ketone, andrastin D. The ketoreductase adrE stereoselectively reduces the carbonyl moiety to reverse the stereochemistry of the C-3 position to yield andrastin F. The acetyltransferase adrJ is the acetyltransferase that attaches the acetyl group to the C-3 hydroxyl group of andrastin F to yield andrastin C. Finally, the cytochrome P450 monooxygenase adrA catalyzes two sequential oxidation reactions of the C-23 methyl group, to generate the corresponding alcohol andrastin B, and aldehyde andrastin A (By similarity).
  Evidence for the pathway: experimental (PMID:28529508)
Member: Short chain dehydrogenase adrF, gene adrF, UniProt A0A1Y0BRF8, EC 1.1.1.-
  Function: Short chain dehydrogenase; part of the gene cluster that mediates the biosynthesis of andrastins, meroterpenoid compounds that exhibit inhibitory activity against ras farnesyltransferase, suggesting that they could be promising leads for antitumor agents (PubMed:28529508). The first step of the pathway is the synthesis of 3,5-dimethylorsellinic acid (DMOA) by the polyketide synthase adrD via condensation of one acetyl-CoA starter unit with 3 malonyl-CoA units and 2 methylations (By similarity). DMAO is then converted to farnesyl-DMAO by the prenyltransferase adrG (By similarity). The methyltransferase adrK catalyzes the methylation of the carboxyl group of farnesyl-DMAO to farnesyl-DMAO methyl ester which is further converted to epoxyfarnesyl-DMAO methyl ester by the FAD-dependent monooxygenase adrH (By similarity). The terpene cyclase adrI then catalyzes the carbon skeletal rearrangement to generate the andrastin E, the first compound in the pathway having the andrastin scaffold, with the tetracyclic ring system (By similarity). The post-cyclization tailoring enzymes adrF, adrE, adrJ, and adrA, are involved in the conversion of andrastin E into andrastin A. The short chain dehydrogenase adrF is responsible for the oxidation of the C-3 a hydroxyl group of andrastin E to yield the corresponding ketone, andrastin D. The ketoreductase adrE stereoselectively reduces the carbonyl moiety to reverse the stereochemistry of the C-3 position to yield andrastin F. The acetyltransferase adrJ is the acetyltransferase that attaches the acetyl group to the C-3 hydroxyl group of andrastin F to yield andrastin C. Finally, the cytochrome P450 monooxygenase adrA catalyzes two sequential oxidation reactions of the C-23 methyl group, to generate the corresponding alcohol andrastin B, and aldehyde andrastin A (By similarity).
  Evidence for the pathway: experimental (PMID:28529508)
Member: Prenyltransferase adrG, gene adrG, UniProt A0A1Y0BRF7, EC 2.5.1.-
  3,5-dimethylorsellinate + (2E,6E)-farnesyl diphosphate => (3R)-3-farnesyl-6-hydroxy-2,3,5-trimethyl-4-oxocyclohexa-1,5-diene-1-carboxylate + diphosphate + H(+) [RHEA:49632] PMID:28529508
  Cofactors: Mg(2+)
  Location: Membrane; Multi-pass membrane protein
  Function: Prenyltransferase; part of the gene cluster that mediates the biosynthesis of andrastins, meroterpenoid compounds that exhibit inhibitory activity against ras farnesyltransferase, suggesting that they could be promising leads for antitumor agents (PubMed:28529508). The first step of the pathway is the synthesis of 3,5-dimethylorsellinic acid (DMOA) by the polyketide synthase adrD via condensation of one acetyl-CoA starter unit with 3 malonyl-CoA units and 2 methylations (By similarity). DMAO is then converted to farnesyl-DMAO by the prenyltransferase adrG (By similarity). The methyltransferase adrK catalyzes the methylation of the carboxyl group of farnesyl-DMAO to farnesyl-DMAO methyl ester which is further converted to epoxyfarnesyl-DMAO methyl ester by the FAD-dependent monooxygenase adrH (By similarity). The terpene cyclase adrI then catalyzes the carbon skeletal rearrangement to generate the andrastin E, the first compound in the pathway having the andrastin scaffold, with the tetracyclic ring system (By similarity). The post-cyclization tailoring enzymes adrF, adrE, adrJ, and adrA, are involved in the conversion of andrastin E into andrastin A. The short chain dehydrogenase adrF is responsible for the oxidation of the C-3 a hydroxyl group of andrastin E to yield the corresponding ketone, andrastin D. The ketoreductase adrE stereoselectively reduces the carbonyl moiety to reverse the stereochemistry of the C-3 position to yield andrastin F. The acetyltransferase adrJ is the acetyltransferase that attaches the acetyl group to the C-3 hydroxyl group of andrastin F to yield andrastin C. Finally, the cytochrome P450 monooxygenase adrA catalyzes two sequential oxidation reactions of the C-23 methyl group, to generate the corresponding alcohol andrastin B, and aldehyde andrastin A (By similarity).
  Evidence for the pathway: experimental (PMID:28529508)
Member: FAD-dependent monooxygenase adrH, gene adrH, UniProt A0A1Y0BRF9, EC 1.-.-.-
  Cofactors: FAD
  Location: Membrane; Single-pass membrane protein
  Function: FAD-dependent monooxygenase; part of the gene cluster that mediates the biosynthesis of andrastins, meroterpenoid compounds that exhibit inhibitory activity against ras farnesyltransferase, suggesting that they could be promising leads for antitumor agents (PubMed:28529508). The first step of the pathway is the synthesis of 3,5-dimethylorsellinic acid (DMOA) by the polyketide synthase adrD via condensation of one acetyl-CoA starter unit with 3 malonyl-CoA units and 2 methylations (By similarity). DMAO is then converted to farnesyl-DMAO by the prenyltransferase adrG (By similarity). The methyltransferase adrK catalyzes the methylation of the carboxyl group of farnesyl-DMAO to farnesyl-DMAO methyl ester which is further converted to epoxyfarnesyl-DMAO methyl ester by the FAD-dependent monooxygenase adrH (By similarity). The terpene cyclase adrI then catalyzes the carbon skeletal rearrangement to generate the andrastin E, the first compound in the pathway having the andrastin scaffold, with the tetracyclic ring system (By similarity). The post-cyclization tailoring enzymes adrF, adrE, adrJ, and adrA, are involved in the conversion of andrastin E into andrastin A. The short chain dehydrogenase adrF is responsible for the oxidation of the C-3 a hydroxyl group of andrastin E to yield the corresponding ketone, andrastin D. The ketoreductase adrE stereoselectively reduces the carbonyl moiety to reverse the stereochemistry of the C-3 position to yield andrastin F. The acetyltransferase adrJ is the acetyltransferase that attaches the acetyl group to the C-3 hydroxyl group of andrastin F to yield andrastin C. Finally, the cytochrome P450 monooxygenase adrA catalyzes two sequential oxidation reactions of the C-23 methyl group, to generate the corresponding alcohol andrastin B, and aldehyde andrastin A (By similarity).
  Evidence for the pathway: experimental (PMID:28529508)
Member: Terpene cyclase adrI, gene adrI, UniProt A0A1Y0BRF5, EC 4.2.3.-
  Location: Membrane; Multi-pass membrane protein
  Function: Terpene cyclase; part of the gene cluster that mediates the biosynthesis of andrastins, meroterpenoid compounds that exhibit inhibitory activity against ras farnesyltransferase, suggesting that they could be promising leads for antitumor agents (PubMed:28529508). The first step of the pathway is the synthesis of 3,5-dimethylorsellinic acid (DMOA) by the polyketide synthase adrD via condensation of one acetyl-CoA starter unit with 3 malonyl-CoA units and 2 methylations (By similarity). DMAO is then converted to farnesyl-DMAO by the prenyltransferase adrG (By similarity). The methyltransferase adrK catalyzes the methylation of the carboxyl group of farnesyl-DMAO to farnesyl-DMAO methyl ester which is further converted to epoxyfarnesyl-DMAO methyl ester by the FAD-dependent monooxygenase adrH (By similarity). The terpene cyclase adrI then catalyzes the carbon skeletal rearrangement to generate the andrastin E, the first compound in the pathway having the andrastin scaffold, with the tetracyclic ring system (By similarity). The post-cyclization tailoring enzymes adrF, adrE, adrJ, and adrA, are involved in the conversion of andrastin E into andrastin A. The short chain dehydrogenase adrF is responsible for the oxidation of the C-3 a hydroxyl group of andrastin E to yield the corresponding ketone, andrastin D. The ketoreductase adrE stereoselectively reduces the carbonyl moiety to reverse the stereochemistry of the C-3 position to yield andrastin F. The acetyltransferase adrJ is the acetyltransferase that attaches the acetyl group to the C-3 hydroxyl group of andrastin F to yield andrastin C. Finally, the cytochrome P450 monooxygenase adrA catalyzes two sequential oxidation reactions of the C-23 methyl group, to generate the corresponding alcohol andrastin B, and aldehyde andrastin A (By similarity).
  Evidence for the pathway: experimental (PMID:28529508)
Member: Acetyltransferase adrJ, gene adrJ, UniProt A0A1Y0BRF4, EC 2.3.1.-
  Function: Acetyltransferase; part of the gene cluster that mediates the biosynthesis of andrastins, meroterpenoid compounds that exhibit inhibitory activity against ras farnesyltransferase, suggesting that they could be promising leads for antitumor agents (PubMed:28529508). The first step of the pathway is the synthesis of 3,5-dimethylorsellinic acid (DMOA) by the polyketide synthase adrD via condensation of one acetyl-CoA starter unit with 3 malonyl-CoA units and 2 methylations (By similarity). DMAO is then converted to farnesyl-DMAO by the prenyltransferase adrG (By similarity). The methyltransferase adrK catalyzes the methylation of the carboxyl group of farnesyl-DMAO to farnesyl-DMAO methyl ester which is further converted to epoxyfarnesyl-DMAO methyl ester by the FAD-dependent monooxygenase adrH (By similarity). The terpene cyclase adrI then catalyzes the carbon skeletal rearrangement to generate the andrastin E, the first compound in the pathway having the andrastin scaffold, with the tetracyclic ring system (By similarity). The post-cyclization tailoring enzymes adrF, adrE, adrJ, and adrA, are involved in the conversion of andrastin E into andrastin A. The short chain dehydrogenase adrF is responsible for the oxidation of the C-3 a hydroxyl group of andrastin E to yield the corresponding ketone, andrastin D. The ketoreductase adrE stereoselectively reduces the carbonyl moiety to reverse the stereochemistry of the C-3 position to yield andrastin F. The acetyltransferase adrJ is the acetyltransferase that attaches the acetyl group to the C-3 hydroxyl group of andrastin F to yield andrastin C. Finally, the cytochrome P450 monooxygenase adrA catalyzes two sequential oxidation reactions of the C-23 methyl group, to generate the corresponding alcohol andrastin B, and aldehyde andrastin A (By similarity).
  Evidence for the pathway: experimental (PMID:28529508)
Member: Methyltransferase adrK, gene adrK, UniProt A0A1Y0BRG0, EC 2.1.3.-
  Function: Methyltransferase; part of the gene cluster that mediates the biosynthesis of andrastins, meroterpenoid compounds that exhibit inhibitory activity against ras farnesyltransferase, suggesting that they could be promising leads for antitumor agents (PubMed:28529508). The first step of the pathway is the synthesis of 3,5-dimethylorsellinic acid (DMOA) by the polyketide synthase adrD via condensation of one acetyl-CoA starter unit with 3 malonyl-CoA units and 2 methylations (By similarity). DMAO is then converted to farnesyl-DMAO by the prenyltransferase adrG (By similarity). The methyltransferase adrK catalyzes the methylation of the carboxyl group of farnesyl-DMAO to farnesyl-DMAO methyl ester which is further converted to epoxyfarnesyl-DMAO methyl ester by the FAD-dependent monooxygenase adrH (By similarity). The terpene cyclase adrI then catalyzes the carbon skeletal rearrangement to generate the andrastin E, the first compound in the pathway having the andrastin scaffold, with the tetracyclic ring system (By similarity). The post-cyclization tailoring enzymes adrF, adrE, adrJ, and adrA, are involved in the conversion of andrastin E into andrastin A. The short chain dehydrogenase adrF is responsible for the oxidation of the C-3 a hydroxyl group of andrastin E to yield the corresponding ketone, andrastin D. The ketoreductase adrE stereoselectively reduces the carbonyl moiety to reverse the stereochemistry of the C-3 position to yield andrastin F. The acetyltransferase adrJ is the acetyltransferase that attaches the acetyl group to the C-3 hydroxyl group of andrastin F to yield andrastin C. Finally, the cytochrome P450 monooxygenase adrA catalyzes two sequential oxidation reactions of the C-23 methyl group, to generate the corresponding alcohol andrastin B, and aldehyde andrastin A (By similarity).
  Evidence for the pathway: experimental (PMID:28529508)
